Pathway figure: Model for phyB- and phyA-dependent control of seed germination
Paper: Spatially and genetically distinct control of seed germination by phytochromes A and B. Keun Pyo Lee, et al. Genes Dev. 2012 Sep 1;26(17):1984-1996. PMC3435500, F8

Caption: Model for phyB- and phyA-dependent control of seed germination. The vertical dashed line separates early (left) and late (right) FR-dependent light signaling events. (Left) An early FR pulse inactivates phyB in the endosperm. This leads to PIF1 stabilization in the endosperm and to PIF1-dependent repression of GA3ox1/2 expression (GA) and stimulation of NCED6/9 expression (shown as “ABA” in blue) (Supplemental Fig. 5C). Low GA synthesis prevents testa rupture and stabilizes RGL2, which further stimulates NCED6/9 expression (ABA) (Supplemental Fig. 5A; ). The same early FR pulse activates phyA in the embryo, where a simplified model of the phyA signaling pathway is shown with red lines, emphasizing (1) PIF1 destabilization by the active Pfr form of phyA; (2) PIF1-dependent stimulation of SOM, GAI, and RGA expression; (3) SOM-dependent repression of GA3ox1/2 (GA) expression and stimulation of NCED6/9 (ABA) expression; (4) GA-dependent GAI and RGA destabilization; and (5) GAI- and RGA-dependent stimulation of ABA synthesis. Endospermic ABA is released toward the embryo (blue line) and joins the pool of ABA synthesized in the embryo (shown as “ABA” in black). ABA overrides (black lines) phyA signaling by repressing GA3ox1/2 (GA) expression and stimulating PIF1, SOM, RGA, and GAI expression, thus further repressing GA3ox1/2 (GA) expression and stimulating NCED6/9 (ABA) expression. As a result, ABA dominates to repress germination. (Right) A second later FR pulse maintains in the endosperm the situation described in the left part of the figure, since phyB remains inactive. However, ABA-dependent responses become weaker over time, allowing the second FR pulse to stimulate and repress embryonic GA and ABA synthesis gene expression, respectively, in a phyA-dependent manner (). GA accumulation is expected to further weaken ABA-dependent responses by repressing GAI and RGA accumulation. This leads to “explosive” germination, as embryonic growth occurs in a context of unruptured testa.
